EC 3.4.14.5: dipeptidyl-peptidase IV (BRENDA) (part 32 of 33)
Reaction: release of an N-terminal dipeptide, Xaa-Yaa-/-Zaa-, from a polypeptide, preferentially when Yaa is Pro, provided Zaa is neither Pro nor hydroxyproline

Protein in Streptococcus suis: pepX (Q673U2) [Jobin 2005]; serotype 2 [Ge 2009]
Natural substrates and products in Streptococcus suis: dipeptidyl peptidase IV is a serine protease that cleaves X-Pro/Ala dipeptide from the N-terminus of proteins [Ge 2009]
Substrates and products in Streptococcus suis: Ala-Ala-4-nitroanilide + H2O -> Ala-Ala + 4-nitroaniline (36% of the activity with Gly-Pro-4-nitroanilide) [Jobin 2005]; Ala-Pro-4-nitroanilide + H2O -> Ala-Pro + 4-nitroaniline (80% of the activity with Gly-Pro-4-nitroanilide) [Jobin 2005]; Arg-Pro-4-nitroanilide + H2O -> Arg-Pro + 4-nitroaniline (42% of the activity with Gly-Pro-4-nitroanilide) [Jobin 2005]; Asp-Pro-4-nitroanilide + H2O -> Asp-Pro + 4-nitroaniline (11% of the activity with Gly-Pro-4-nitroanilide) [Jobin 2005]; Gly-Pro-4-nitroanilide + H2O -> Gly-Pro + 4-nitroaniline [Jobin 2005]; Lys-Pro-4-nitroanilide + H2O -> Lys-Pro + 4-nitroaniline (51% of the activity with Gly-Pro-4-nitroanilide) [Jobin 2005]; Gly-L-Pro-4-nitroanilide + H2O -> Gly-L-Pro + 4-nitroaniline [Ge 2009]
Activators (+) in Streptococcus suis: aminoethyl-benzene sulfonyl fluoride hydrochloride (1 mM, 18% activation) [Jobin 2005]; N-(trans-epoxysuccinyl)-L-leucine-4-guanidinobutylamide (0.01 mM, 25% activation) [Jobin 2005]
Inhibitors (-) in Streptococcus suis: 1,10-phenanthroline (10 mM, 34% inhibition) [Jobin 2005]; 3,4-dichloroisocoumarin (0.1 mM, 18% inhibition) [Jobin 2005]; Diprotin A (1 mM, 71% inhibition) [Jobin 2005]; Hg2+ (1 mM, 70% inhibition) [Jobin 2005]; iodoacetamide (0.01 mM, 19% inhibition) [Jobin 2005]; SDS (35 mM, complete inhibition) [Jobin 2005]; Triton X-100 (16 mM, 22% inhibition) [Jobin 2005]
KM in Streptococcus suis: 0.26 mM for Gly-Pro-4-nitroanilide [Jobin 2005]; 0.3 mM for Gly-L-Pro-4-nitroanilide (at pH 8.0 and 37°C) [Ge 2009]
Function in Streptococcus suis: physiological function (DPP IV contributes to virulence of streptococcal toxic shock syndrome-causing Streptococcus suis serotype 2) [Ge 2009]
Molecular weight in Streptococcus suis: 87000 Da (calculated from amino acid sequence) [Ge 2009]; 105000 Da (recombinant DPP IV protein fused with an N-terminal His-tag and thioredoxin-tag) [Ge 2009]
pH optimum in Streptococcus suis: 8 [Jobin 2005, Ge 2009]
pH range in Streptococcus suis: 6-9 (pH 6: 61% of maximal activity, pH 9: 54% of maximal activity) [Jobin 2005]; 6.5-8.5 [Ge 2009]
Temperature optimum in Streptococcus suis: 37 °C [Jobin 2005, Ge 2009]
Temperature range in Streptococcus suis: 24-45 °C (24°C: 52% of maximal activity, 45°C: 78% of maximal activity) [Jobin 2005]
Thermal stability in Streptococcus suis: 4 °C (24 h, 86% loss of activity, diluted preparation of recombinant enzyme) [Jobin 2005]; 10 °C (24 h, 92% loss of activity, diluted preparation of recombinant enzyme) [Jobin 2005]; 24 °C (24 h, 93% loss of activity, diluted preparation of recombinant enzyme) [Jobin 2005]; 50 °C (20% of the enzyme activity remains after incubation at 50°C for 30 min) [Ge 2009]
Storage in Streptococcus suis: -20°C, stable to prolonged storage [Jobin 2005]
Cloning in Streptococcus suis: overexpression in Escherichia coli [Jobin 2005]; expressed in Escherichia coli BL21(DE3) cells [Ge 2009]
Names used in Streptococcus suis: CD26 [Ge 2009]; dipeptidyl peptidase IV [Ge 2009]; DPP IV [Ge 2009]

Protein in Streptococcus anginosus: NCTC 10713 [Fujimura 2005]
Substrates and products in Streptococcus anginosus: Ala-Pro-4-nitroanilide + H2O -> Ala-Pro + 4-nitroaniline [Fujimura 2005]; Glu-Pro-4-nitroanilide + H2O -> Glu-Pro + 4-nitroaniline [Fujimura 2005]; Gly-Pro-4-nitroanilide + H2O -> Gly-Pro + 4-nitroaniline [Fujimura 2005]; His-Pro-4-nitroanilide + H2O -> His-Pro + 4-nitroaniline [Fujimura 2005]; Lys-Pro-4-nitroanilide + H2O -> Lys-Pro + 4-nitroaniline [Fujimura 2005]; Met-Pro-4-nitroanilide + H2O -> Met-Pro + 4-nitroaniline [Fujimura 2005]; no hydrolysis of Ala-Ala-Pro-4-nitroanilide, Ala-Phe-Pro-4-nitroanilide, Pro-4-nitroanilide, Leu-4-nitroanilide, Arg, 4-nitroanilide, Ala-Ala-Ala-4-nitroanilide [Fujimura 2005]; Phe-Pro-4-nitroanilide + H2O -> Phe-Pro + 4-nitroaniline [Fujimura 2005]; Ser-Pro-4-nitroanilide + H2O -> Ser-Pro + 4-nitroaniline [Fujimura 2005]
Metals and ions in Streptococcus anginosus: Mg2+ (1.0 mM, 7% activation) [Fujimura 2005]
Activators (+) in Streptococcus anginosus: bestatin (0.2 mM, 10% activation) [Fujimura 2005]; EDTA (1.0 mM, 8% activation) [Fujimura 2005]; leupeptin (0.2 mM, 8% activation) [Fujimura 2005]
Inhibitors (-) in Streptococcus anginosus: 3,4-dichloroisocoumarine (1.0 mM, 97% inhibition) [Fujimura 2005]; antipain (0.2 mM, 17% inhibition) [Fujimura 2005]; Cu2+ (1.0 mM, 15% inhibition) [Fujimura 2005]; diisopropylfluorophosphate (1.0 mM, complete inhibition) [Fujimura 2005]; Mn2+ (1.0 mM, 22% inhibition) [Fujimura 2005]; SDS (1.0% complete inhibition) [Fujimura 2005]; Triton X-100 (1.0%, 32% inhibition) [Fujimura 2005]; Zn2+ (1.0 mM, 22% inhibition) [Fujimura 2005]
KM in Streptococcus anginosus: 0.179 mM for Met-Pro-4-nitroanilide (pH 7.5, 37°C) [Fujimura 2005]; 0.217 mM for His-Pro-4-nitroanilide (pH 7.5, 37°C) [Fujimura 2005]; 0.217 mM for Ser-Pro-4-nitroanilide (pH 7.5, 37°C) [Fujimura 2005]; 0.33 mM for Phe-Pro-4-nitroanilide (pH 7.5, 37°C) [Fujimura 2005]; 0.37 mM for Lys-Pro-4-nitroanilide (pH 7.5, 37°C) [Fujimura 2005]; 0.556 mM for Gly-Pro-4-nitroanilide (pH 7.5, 37°C) [Fujimura 2005]; 0.714 mM for Glu-Pro-4-nitroanilide (pH 7.5, 37°C) [Fujimura 2005]; 0.75 mM for Ala-Pro-4-nitroanilide (pH 7.5, 37°C) [Fujimura 2005]
Specific activity in Streptococcus anginosus: 7.75 µmol/min/mg [Fujimura 2005]
Subunits in Streptococcus anginosus: x * 84000, SDS-PAGE [Fujimura 2005]
Molecular weight in Streptococcus anginosus: 84000 Da (x * 84000, SDS-PAGE) [Fujimura 2005]
pH optimum in Streptococcus anginosus: 7 [Fujimura 2005]
pI in Streptococcus anginosus: 4.9 (isoelectric focusing, pH-range 4.0-6.0) [Fujimura 2005]
Thermal stability in Streptococcus anginosus: 25 °C (10 h, stable) [Fujimura 2005]; 50 °C (15 min, 94% loss of activity) [Fujimura 2005]
Storage in Streptococcus anginosus: -40°C, stable for at least 1 month [Fujimura 2005]

Protein in Canis lupus familiaris: studied in [Biftu 2007a, Koo 2007, Biftu 2007b, Beconi 2007, Yasuda 2006, Madar 2006, Eckhardt 2007, Matsuyama-Yokono 2008, Edgerton 2009, Lee 2008, Someya 2008]
Natural substrates and products in Canis lupus familiaris: glucagon-like peptide 1 + H2O -> ? [Edgerton 2009, Someya 2008]
Substrates and products in Canis lupus familiaris: Gly-Pro-p-nitroanilide + H2O -> Gly-Pro + p-nitroaniline [Yasuda 2006]; Gly-L-Pro-7-amido-4-methylcoumarin + H2O -> Gly-L-Pro + 7-amino-4-methylcoumarin [Matsuyama-Yokono 2008, Edgerton 2009, Someya 2008]; L-Ala-L-Pro-7-amido-4-methylcoumarin + H2O -> L-Ala-L-Pro + 7-amino-4-methylcoumarin [Lee 2008]
Inhibitors (-) in Canis lupus familiaris: (1S,2R,5S)-5-[3-(trifluoromethyl)-5,6-dihydro[1,2,4]triazolo[4,3-a]pyrazin-7(8H)-yl]-2-(2,4,5-trifluorophenyl)cyclohexanamine (the inhibitor has similar potency to sitagliptin and excellent pharmacokinetic properties) [Biftu 2007a]; 2-tert-butyl-5-[N-(2-hydroxy-1,1-dimethylethyl)glycyl-(4S)-4-fluoro-L-prolyl]-1,3,4-oxadiazole (pharmacokinetic data) [Koo 2007]; (3R)-4-[(3R)-3-amino-4-(2,4,5-trifluorophenyl)butanoyl]-3-(2,2,2-trifluoroethyl)-1,4-diazepan-2-one (competitive, reversible inhibitor. Pharmacokinetic parameters) [Biftu 2007b]; (3R)-4-[(3R)-3-amino-4-(2,4,5-trifluorophenyl)butanoyl]-3-methyl-1,4-diazepan-2-one (pharmacokinetic parameters) [Biftu 2007b]; sitagliptin (the systemic clearance of sitagliptin is driven primarily by renal elimination of intact parent drug) [Beconi 2007]; 3-but-2-ynyl-5-methyl-2-piperazin-1-yl-3,5-dihydro-4H-imidazo[4,5-d]pyridazin-4-one tosylate (selective and competitive dipeptidyl peptidase-IV inhibitor) [Yasuda 2006]; (2-(4-((2-(2S,5R)-2-cyano-5-ethynyl-1-pyrrolidinyl)-2-oxoethyl)amino)-4-methyl-1-piperidinyl)-4-pyridinecarboxylic acid (i. e. ABT-279, a very potent, selective, effective, and well-tolerated inhibitor useful for the treatment of diabetes) [Madar 2006]; 8-[(3R)-3-aminopiperidin-1-yl]-7-but-2-yn-1-yl-3-methyl-1-[(4-methylquinazolin-2-yl)methyl]-3,7-dihydro-1H-purine-2,6-dione (inhibition of plasma DPP-4 activity after oral administration) [Eckhardt 2007]; ASP-8497 ((2S,4S)-4-fluoro-1-([[4-methyl-1-(methylsulfonyl)piperidin-4-yl]amino]acetyl)pyrrolidine-2-carbonitrile monofumarate, selective and competitive inhibitor of DPP-IV, ASP8497 is a DPP-IV inhibitor with long-acting antidiabetic effect that might be a potential agent for type 2 diabetes) [Matsuyama-Yokono 2008]; saxagliptin [Matsuyama-Yokono 2008]; sitagliptin [Matsuyama-Yokono 2008]; vildagliptin [Matsuyama-Yokono 2008]; vildagliptin (complete inhibition over 4 h after treatment with a single oral dose of 1 mg/kg vildagliptin) [Edgerton 2009]; alogliptin (nanomolar inhibitor of DPP-4, i.e. 2-[[6-[(3R)-3-amino-1-piperidinyl]-3,4-dihydro-3-methyl-2,4-dioxo-1(2H)-pyrimidinyl]methyl]benzonitrile monobenzoate, exhibits 10000fold selectivity for DPP-4 over the closely related serine proteases DPP-2, DPP-8, DPP-9, fibroblast activation protein/seprase, prolyl endopeptidase, and tryptase, about 75% inhibition of DPP-4 24 h after treatment with 3 mg/kg alogliptin) [Lee 2008]; sitagliptin ((2R)-4-oxo-4-[3-(trifluoromethyl)-5,6-dihydro[1,2,4]triazolo[4,3-a]pyrazin-7(8H)-yl]-1-(2,4,5-trifluorophenyl)butan-2-amine) [Lee 2008]
Inhibitors (-) in Canis lupus familiaris: vildagliptin (i.e. 1-[[(3-hydroxy-1-adamantyl)amino]acetyl]-2-cyano-(S)-pyrrolidine) [Lee 2008]; ASP8497 (potent, selective, and competitive dipeptidyl peptidase-IV inhibitor with antihyperglycemic activity, i.e. (2S,4S)-4-fluoro-1-([[4-methyl-1-(methylsulfonyl)piperidin-4-yl]amino]acetyl)pyrrolidine-2-carbonitrile monofumarate) [Someya 2008]; vildagliptin (LAF237, 1-[[3-hydroxy-1-adamantyl]amino]acetyl-2-cyano-(S)-pyrrolidine) [Someya 2008]
Ki in Canis lupus familiaris: 0.000001 mM for (2-(4-((2-(2S,5R)-2-cyano-5-ethynyl-1-pyrrolidinyl)-2-oxoethyl)amino)-4-methyl-1-piperidinyl)-4-pyridinecarboxylic acid [Madar 2006]
IC50 in Canis lupus familiaris: 0.00036 mM for 3-but-2-ynyl-5-methyl-2-piperazin-1-yl-3,5-dihydro-4H-imidazo[4,5-d]pyridazin-4-one tosylate (plasma enzyme) [Yasuda 2006]; 0.00000347 mM for vildagliptin (in 25 mM HEPES, 140 mM NaCl, 80 mM MgCl2, 0.5% BSA, pH 7, at 25°C) [Matsuyama-Yokono 2008]; 0.00000422 mM for saxagliptin (in 25 mM HEPES, 140 mM NaCl, 80 mM MgCl2, 0.5% BSA, pH 7, at 25°C) [Matsuyama-Yokono 2008]; 0.00000553 mM for ASP-8497 (in 25 mM HEPES, 140 mM NaCl, 80 mM MgCl2, 0.5% BSA, pH 7, at 25°C) [Matsuyama-Yokono 2008]; 0.0000108 mM for sitagliptin (in 25 mM HEPES, 140 mM NaCl, 80 mM MgCl2, 0.5% BSA, pH 7, at 25°C) [Matsuyama-Yokono 2008]; 0.0000073 mM for ASP8497 (median inhibition concentration, in 25 mM HEPES, 140 mM NaCl, 80 mM MgCl2, 0.5% bovine serum albumin, at pH 7.3 and 25°C) [Someya 2008]
Source tissue in Canis lupus familiaris: blood plasma [Yasuda 2006, Eckhardt 2007, Matsuyama-Yokono 2008, Edgerton 2009, Lee 2008, Someya 2008]
Names used in Canis lupus familiaris: DPPIV [Koo 2007]; DPP-4 [Biftu 2007b, Eckhardt 2007, Edgerton 2009, Lee 2008]; dipeptidyl peptidase-IV [Yasuda 2006, Madar 2006, Matsuyama-Yokono 2008, Someya 2008]; DPP-IV [Madar 2006, Matsuyama-Yokono 2008, Someya 2008]; dipeptidyl peptidase-4 [Edgerton 2009, Lee 2008]

Protein in Mammalia: studied in [Augustyns 1999, Lorey 1997, Rosenblum 2003]
Reaction and mechanism in Mammalia: release of an N-terminal dipeptide, Xaa-Yaa-/-Zaa-, from a polypeptide, preferentially when Yaa is Pro, provided Zaa is neither Pro nor hydroxyproline (cleaves dipeptides containing proline or alanine or one of several other amino acids at the penultimate position from the amino termini of substrates, contains a Ser-His-Asp catalytic triad, active site structure, the Glu-Glu motif is necessary for amino dipeptide selection) [Rosenblum 2003]
Natural substrates and products in Mammalia: chemokines + H2O -> ? [Rosenblum 2003]; enzyme has several purposes, e.g. as signaling molecule and adenosine deaminase binding protein, enzyme is involved in development of diverse diseases, overview [Rosenblum 2003]
Substrates and products in Mammalia: beta-casomorphin + H2O -> ? (Tyr-Pro-/-Phe-Pro-/-Gly) [Augustyns 1999]; enterostatin + H2O -> ? (i.e. Val-Pro-/-Asn-Pro-/-Arg) [Augustyns 1999]; human glucagon-like peptide 1 (7-36) + H2O -> ? (i.e. His-Ala-/-Glu-Gly-Thr-Phe-Thr-Ser-Asp) [Augustyns 1999]; human glucagon-like peptide 2 + H2O -> ? (i.e. His-Ala-/-Asp-Gly-Ser-Phe-Ser-Asp-Glu) [Augustyns 1999]; human glucose-dependent insulinotropic polypeptide + H2O -> ? (i.e. Tyr-Ala-/-Glu-Gly-Thr-Phe-Thr-Ser-Asp-) [Augustyns 1999]; human growth hormone-releasing factor + H2O -> ? (i.e. Tyr-Ala-/-Asp-Ala-Ile-Phe-Thr-Asn-Ser-) [Augustyns 1999]; human neuropeptide Y + H2O -> Tyr-Pro + Ser-Lys-Pro-Asp-Asn-Pro-Gly (i.e. Tyr-Pro-/-Ser-Lys-Pro-Asp-Asn-Pro-Gly) [Augustyns 1999]; human peptide YY + H2O -> Tyr-Pro + Ile-Lys-Pro-Glu-Ala-Pro-Gly- (i.e. Tyr-Pro-/-Ile-Lys-Pro-Glu-Ala-Pro-Gly-) [Augustyns 1999]; substance P + H2O -> Arg-Pro + Lys-Pro + ? (Arg-Pro-/-Lys-Pro-/-Gln-Gln-Phe-Phe-Gly-Leu-Met-NH2) [Augustyns 1999]; Tyr-Pro-Phe-Pro-NH2 + H2O -> Tyr-Pro + Phe-Pro-NH2 (i.e. morphiceptin) [Augustyns 1999]; use of fluorogenic rhodamine 110 (R110)-based substrates for the sensitive detection of DP IV on the surface of T cells [Lorey 1997]; CXCL 11 + H2O -> ? (chemokine bound to receptor on T cell surface) [Rosenblum 2003]; incretins + H2O -> ? [Rosenblum 2003]; broad substrate specificity, structural elements of the substrate protein outside the immediate primary sequence of the cleavage site are crucial [Rosenblum 2003]
Inhibitors (-) in Mammalia: Lys-2-cyano-pyrrolidides [Lorey 1997]; Lys-pyrrolidides [Lorey 1997]; Lys-pyrrolidide [Rosenblum 2003]
KM in Mammalia: kinetics are highly variable with protein substrates [Rosenblum 2003]
Localisation in Mammalia: membrane [Augustyns 1999, Rosenblum 2003]; membrane (bound) [Lorey 1997]; cytosol [Rosenblum 2003]; extracellular (on the cell surface) [Rosenblum 2003]
Source tissue in Mammalia: T-lymphocyte [Lorey 1997]; plasma [Rosenblum 2003]; T-cell [Rosenblum 2003]
Names used in Mammalia: dipeptidyl peptidase IV [Rosenblum 2003]; DPP IV [Rosenblum 2003]; enzyme belongs to the protease clan SC [Rosenblum 2003]

Protein in Streptococcus salivarius: HHT [Mineyama 1991]; studied in [Ryo 2001]
Reaction and mechanism in Streptococcus salivarius: release of an N-terminal dipeptide, Xaa-Yaa-/-Zaa-, from a polypeptide, preferentially when Yaa is Pro, provided Zaa is neither Pro nor hydroxyproline (specific for hydrolysis of peptide bond on the carboxylic side of proline residues which are penultimate from the amino terminus) [Ryo 2001]
Substrates and products in Streptococcus salivarius: Arg-Pro-4-nitroanilide + H2O -> Arg-Pro + 4-nitroaniline (48.6% of the activity with Gly-Pro-4-nitroanilide) [Mineyama 1991]; Gly-Pro-4-nitroanilide + H2O -> Gly-Pro + 4-nitroaniline [Mineyama 1991, Ryo 2001]; Lys-Pro-4-nitroanilide + H2O -> Lys-Pro + 4-nitroaniline (48.6% of the activity with Gly-Pro-4-nitroanilide) [Mineyama 1991]; specifically hydrolyzes N-terminal X-Pro from X-Pro-4-nitroanilides [Mineyama 1991]
Metals and ions in Streptococcus salivarius: not affected by various cations [Ryo 2001]
Inhibitors (-) in Streptococcus salivarius: Cu2+ (1 mM CuSO4, 15% inhibition) [Mineyama 1991]; diisopropylfluoride [Mineyama 1991]; L-1-chloro-3-[4-tosylamido]-7-amino-2-heptanone [Mineyama 1991]; diisopropylfluorophosphate (marked inhibition at 1 mM) [Ryo 2001]; Gly-Pro (competitive inhibition) [Ryo 2001]; no inhibition by sulfhydryl-blocking agents and metal chelators, no inhibition by Pro, Pro-Gly, and Pro-Gly-Gly [Ryo 2001]
Ki in Streptococcus salivarius: 5.3 mM for Gly-Pro (versus Gly-Pro-4-nitroanilide) [Ryo 2001]
Specific activity in Streptococcus salivarius: 2.28 µmol/min/mg [Mineyama 1991]
Post-translational modification in Streptococcus salivarius: glycoprotein (the desialylated enzyme is attacked by proteases) [Ryo 2001]
Subunits in Streptococcus salivarius: dimer (2 * 47000, SDS-PAGE) [Mineyama 1991, Ryo 2001]
Molecular weight in Streptococcus salivarius: 47000 Da (2 * 47000, SDS-PAGE) [Mineyama 1991, Ryo 2001]; 109000 Da (gel filtration) [Mineyama 1991, Ryo 2001]
pH optimum in Streptococcus salivarius: 8.7 [Mineyama 1991]; 8.7 (Gly-NaOH buffer) [Ryo 2001]
Temperature optimum in Streptococcus salivarius: 35-40 °C [Mineyama 1991]
Temperature range in Streptococcus salivarius: 30-50 °C (30°C: about 70% of maximal activity, 50°C: about 75% of maximal activity) [Mineyama 1991]
pI in Streptococcus salivarius: 4.2 [Ryo 2001]
Thermal stability in Streptococcus salivarius: 40 °C (relatively stable below) [Mineyama 1991]; 55 °C (15 min, about 95% loss of activity) [Mineyama 1991]
Stability in Streptococcus salivarius: treatment with chymotrypsin, trypsin, protease from Streptomyces griseus and papain reduce 18-22% of the activity after 22 h after incubation [Mineyama 1991]
Purification in Streptococcus salivarius: 114fold [Ryo 2001]
Names used in Streptococcus salivarius: dipeptidyl peptidase IV [Ryo 2001]; DPPIV [Ryo 2001]

Protein in Streptococcus thermophilus: ACA-DC 4 [Tsakalidou 1997]
Substrates and products in Streptococcus thermophilus: Ala-4-nitroanilide + H2O -> Ala + 4-nitroaniline (1% of the activity with Gly-Pro-4-nitroanilide) [Tsakalidou 1997]; Ala-Pro-Gly + H2O -> Ala-Pro + Gly (72% of the activity with Gly-Pro-4-nitroanilide) [Tsakalidou 1997]; Arg-4-nitroanilide + H2O -> Arg + 4-nitroaniline (2% of the activity with Gly-Pro-4-nitroanilide) [Tsakalidou 1997]; Arg-Pro-4-nitroanilide + H2O -> Arg-Pro + 4-nitroaniline (55% of the activity with Gly-Pro-4-nitroanilide) [Tsakalidou 1997]; Gly-Phe-4-nitroanilide + H2O -> Gly-Phe + 4-nitroaniline (1% of the activity with Gly-Pro-4-nitroanilide) [Tsakalidou 1997]; Gly-Pro-4-nitroanilide + H2O -> Gly-Pro + 4-nitroaniline [Tsakalidou 1997]; Gly-Pro-Arg-Pro + H2O -> ? (as active as with Gly-Pro-4-nitroanilide) [Tsakalidou 1997]; Ile-Pro-Ile + H2O -> ? (34% of the activity with Gly-Pro-4-nitroanilide) [Tsakalidou 1997]; Phe-4-nitroanilide + H2O -> Phe + 4-nitroaniline (7% of the activity with Gly-Pro-4-nitroanilide) [Tsakalidou 1997]; Pro-4-nitroanilide + H2O -> Pro + 4-nitroaniline (2% of the activity with Gly-Pro-4-nitroanilide) [Tsakalidou 1997]; Val-Pro-Leu + H2O -> ? (83% of the activity with Gly-Pro-4-nitroanilide) [Tsakalidou 1997]
Inhibitors (-) in Streptococcus thermophilus: EDTA [Tsakalidou 1997]; iodoacetate [Tsakalidou 1997]; phenylmethylsulfonyl fluoride [Tsakalidou 1997]
KM in Streptococcus thermophilus: 3.1 mM for Gly-Pro-p-nitroanilide [Tsakalidou 1997]
Specific activity in Streptococcus thermophilus: 285 µmol/min/mg [Tsakalidou 1997]
Subunits in Streptococcus thermophilus: dimer (2 * 80000, SDS-PAGE) [Tsakalidou 1997]
Molecular weight in Streptococcus thermophilus: 80000 Da (2 * 80000, SDS-PAGE) [Tsakalidou 1997]; 160000 Da (gel filtration) [Tsakalidou 1997]
pH optimum in Streptococcus thermophilus: 7 [Tsakalidou 1997]
pH range in Streptococcus thermophilus: 5-9 (pH 5.0: about 15% of maximal activity, pH 9.0: about 85% of maximal activity) [Tsakalidou 1997]
Temperature optimum in Streptococcus thermophilus: 50 °C [Tsakalidou 1997]
Temperature range in Streptococcus thermophilus: 10-60 °C (10°C: 17% of maximal activity, about about 40% of maximal activity at 25°C and at 60°C) [Tsakalidou 1997]
Thermal stability in Streptococcus thermophilus: 50 °C (10 min, stable) [Tsakalidou 1997]; 60 °C (1 min, in absence of substrate, 96% loss of activity) [Tsakalidou 1997]; 70 °C (1 min, complete loss of activity) [Tsakalidou 1997]

Protein in Streptococcus mitis: ATCC 9811 [Fukasawa 1981a]
Substrates and products in Streptococcus mitis: Ala-Ala-4-nitroanilide + H2O -> Ala-Ala + 4-nitroaniline (20% of the activity with Gly-Pro-4-nitroanilide) [Fukasawa 1981a]; Glu-Pro-4-nitroanilide + H2O -> Glu-Pro + 4-nitroaniline (23% of the activity with Gly-Pro-4-nitroanilide) [Fukasawa 1981a]; Gly-hydroxyproline-4-nitroanilide + H2O -> Gly-hydroxyproline + 4-nitroaniline (10% of the activity with Gly-Pro-4-nitroanilide) [Fukasawa 1981a]; Gly-Pro-4-nitroanilide + H2O -> Gly-Pro + 4-nitroaniline [Fukasawa 1981a]; Gly-Pro-Leu-Gly-Pro + H2O -> ? (11% of the activity with Gly-Pro-4-nitroanilide) [Fukasawa 1981a]; Lys-Pro-4-nitroanilide + H2O -> Lys-Pro + 4-nitroaniline (65% of the activity with Gly-Pro-4-nitroanilide) [Fukasawa 1981a]
Metals and ions in Streptococcus mitis: Fe2+ (slight increase in activity) [Fukasawa 1981a]; Mn2+ (slight increase in activity) [Fukasawa 1981a]
Inhibitors (-) in Streptococcus mitis: 1,10-phenanthroline [Fukasawa 1981a]; Cu2+ [Fukasawa 1981a]; diisopropyl fluorophosphate [Fukasawa 1981a]; EDTA [Fukasawa 1981a]; Hg2+ [Fukasawa 1981a]; Pb2+ [Fukasawa 1981a]; Zn2+ [Fukasawa 1981a]
KM in Streptococcus mitis: 0.06 mM for Gly-Pro-4-nitroanilide [Fukasawa 1981a]
Specific activity in Streptococcus mitis: 56.2 µmol/min/mg [Fukasawa 1981a]
Post-translational modification in Streptococcus mitis: no modification (no carbohydrate) [Fukasawa 1981a]
Subunits in Streptococcus mitis: x * 53000, SDS-PAGE [Fukasawa 1981a]
Molecular weight in Streptococcus mitis: 53000 Da (x * 53000, SDS-PAGE) [Fukasawa 1981a]; 120000 Da (gel filtration) [Fukasawa 1981a]
pH optimum in Streptococcus mitis: 6-8.7 [Fukasawa 1981a]
Thermal stability in Streptococcus mitis: 50 °C (stable below) [Fukasawa 1981a]; 55 °C (10 min, activity is almost lost) [Fukasawa 1981a]
Stability in Streptococcus mitis: treatment with trypsin, chymotrypsin A, pronase-P and papain completely destroy the activity [Fukasawa 1981a]

Protein in Saccharomyces cerevisiae: studied in [Alvarez 1985, Ramos 1983]; a heat-resistant enzyme from protoplast lysate and a thermosensitive tonoplast-bound enzyme [Bordallo 1984]
Natural substrates and products in Saccharomyces cerevisiae: activity in glucose-containing medium remains constant during exponential growth and increases less than twofold when cells reach the stationary phase. Growth of yeast on poor nitrogen source or under nitrogen starvation results in a three- or fourfold increase in the level of the enzyme [Ramos 1983]
Substrates and products in Saccharomyces cerevisiae: Ala-Ala-Pro-4-nitroanilide + H2O -> ? [Alvarez 1985]; Ala-Pro-4-nitroanilide + H2O -> Ala-Pro + 4-nitroaniline [Alvarez 1985, Bordallo 1984]; Glu-Pro-4-nitroanilide + H2O -> Glu-Pro + 4-nitroaniline [Alvarez 1985]; Gly-Pro-4-nitroanilide + H2O -> Gly-Pro + 4-nitroaniline [Alvarez 1985]; Lys-Pro-4-methoxy-2-naphthylamide + H2O -> Lys-Pro + 4-methoxy-2-naphthylamine [Alvarez 1985]
Inhibitors (-) in Saccharomyces cerevisiae: 4-hydroxymercuribenzoate [Alvarez 1985]; Cd2+ [Alvarez 1985]; Hg2+ [Alvarez 1985]; Ni2+ [Alvarez 1985]; phenylmethylsulfonyl fluoride [Alvarez 1985]; Zn2+ [Alvarez 1985]
KM in Saccharomyces cerevisiae: 0.06 mM for L-Ala-L-Pro-4-nitroanilide (thermosensitive enzyme form) [Bordallo 1984]; 0.4 mM for L-Ala-L-Pro-4-nitroanilide (heat resistant enzyme form from protoplast lysate) [Bordallo 1984]
Specific activity in Saccharomyces cerevisiae: 1.153 µmol/min/mg [Alvarez 1985]
Localisation in Saccharomyces cerevisiae: protoplast (lysate) [Alvarez 1985]; protoplast (protoplast lysate heat-resistant enzyme form) [Bordallo 1984]; tonoplast (bound to, thermosensitive enzyme form) [Bordallo 1984]
pH optimum in Saccharomyces cerevisiae: 7-7.5 [Alvarez 1985]

Protein in Stenotrophomonas maltophilia: studied in [Kabashima 1996]
Substrates and products in Stenotrophomonas maltophilia: Ala-Pro-4-nitroanilide + H2O -> Ala-Pro + 4-nitroaniline [Kabashima 1996]; Glu-Pro-4-nitroanilide + H2O -> Glu-Pro + 4-nitroaniline [Kabashima 1996]; Gly-Pro-2-naphthylamide + H2O -> Gly-Pro + 2-naphthylamine [Kabashima 1996]; His-Pro-4-nitroanilide + H2O -> His-Pro + 4-nitroaniline [Kabashima 1996]; Lys-Pro-4-nitroanilide + H2O -> Lys-Pro + 4-nitroaniline [Kabashima 1996]; Ser-Pro-4-nitroanilide + H2O -> Ser-Pro + 4-nitroaniline [Kabashima 1996]
Inhibitors (-) in Stenotrophomonas maltophilia: diisopropyl fluorophosphate [Kabashima 1996]; phenylmethylsulfonyl fluoride [Kabashima 1996]
Specific activity in Stenotrophomonas maltophilia: 350 µmol/min/mg [Kabashima 1996]
Subunits in Stenotrophomonas maltophilia: dimer (2 * 83000, SDS-PAGE) [Kabashima 1996]
Molecular weight in Stenotrophomonas maltophilia: 83000 Da (2 * 83000, SDS-PAGE) [Kabashima 1996]; 165000 Da (gel filtration) [Kabashima 1996]
pH optimum in Stenotrophomonas maltophilia: 8.5 [Kabashima 1996]
Temperature optimum in Stenotrophomonas maltophilia: 50 °C [Kabashima 1996]
pH stability in Stenotrophomonas maltophilia: 7-9 (37°C, 60 min, stable) [Kabashima 1996]
Thermal stability in Stenotrophomonas maltophilia: 45 °C (pH 8.0, 60 min, stable) [Kabashima 1996]
Cloning in Stenotrophomonas maltophilia: expression in Escherichia coli [Kabashima 1996]

References:
[Tsakalidou 1997] Tsakalidou, E.; Anastasiou, R.; Papadimitriou, K.; Manopoulou, E.; Kalantzopoulos, G. Purification and characterisation of an intracellular X-prolyl-dipeptidyl aminopeptidase from Streptococus thermophilus ACA-DC 4 (1997), J. Biotechnol., 59, 203-211.
[Alvarez 1985] Alvarez, N.G.; Bordallo, C.; Gascon, S.; Rendueles, P.S. Purification and characterization of a thermosensitive X-prolyl dipeptidyl aminopeptidase (dipeptidyl aminopeptidase yscV) from Saccharomyces cerevisiae (1985), Biochim. Biophys. Acta, 823, 119-125.
[Bordallo 1984] Bordallo, C.; Schwencke, J.; Rendueles, M.S. Localization of the thermosensitive X-prolyl dipeptidyl aminopeptidase in the vacuolar membrane of Saccharomyces cerevisiae (1984), FEBS Lett., 173, 199-203.
[Fukasawa 1981a] Fukasawa, K.M.; Harada, M. Purification and properties of dipeptidyl peptidase IV from Streptococcus mitis ATCC 9811 (1981), Arch. Biochem. Biophys., 210, 230-237.
[Mineyama 1991] Mineyama, R.; Saito, K. Purification and characterization of dipeptidyl peptidase IV from Streptococcus salivarius HHT (1991), Microbios, 68, 37-52.
[Kabashima 1996] Kabashima, T.; Ito, K.; Yoshimoto, T. Dipeptidyl peptidase IV from Xanthomonas maltophilia: sequencing and expression of the enzyme gene and characterization of the expressed enzyme (1996), J. Biochem., 120, 1111-1117.
[Augustyns 1999] Augustyns, K.; Bal, G.; Thonus, G.; Belyaev, A.; Zhang, X.M.; Bollaert, W.; Lambeir, A.M.; Durinx, C.; Goossens, F.; Haemers, A. The unique properties of dipeptidyl-peptidase IV (DPP IV / CD26) and the therapeutic potential of DPP IV inhibitors (1999), Curr. Med. Chem., 6, 311-327.
[Lorey 1997] Lorey, S.; Faust, J.; Herrmanns, U.; Bühling, F.; Ansorge, S.; Neubert, K. New fluorogenic dipeptidyl peptidase IV/CD26 substrates and inhibitors (1997), Adv. Exp. Med. Biol., 421, 157-160.
[Ramos 1983] Ramos, C.G.; Camarillo, R.C.; Gascon, S.; Rendueles, M.P.S. Studies on the regulation of X-prolyl dipeptidyl aminopeptidase activity (1983), J. Gen. Microbiol., 129, 3519-3523.
[Rosenblum 2003] Rosenblum, J.S.; Kozarich, J.W. Prolyl peptidases: a serine protease subfamily with high potential for drug discovery (2003), Curr. Opin. Chem. Biol., 7, 496-504.
[Ryo 2001] Ryo, M. Some properties of bacterial dipeptidyl peptidase IV (2001), Int. Congr. Ser., 1218, 395-399.
[Fujimura 2005] Fujimura, S.; Shibata, Y.; Hirai, K.; Ueda, O. Dipeptidyl peptidase IV of Streptococcus anginosus: purification and characterization (2005), Eur. J. Med. Res., 10, 278-282.
[Jobin 2005] Jobin, M.C.; Martinez, G.; Motard, J.; Gottschalk, M.; Grenier, D. Cloning, purification, and enzymatic properties of dipeptidyl peptidase IV from the swine pathogen Streptococcus suis (2005), J. Bacteriol., 187, 795-799.
[Biftu 2007a] Biftu, T.; Scapin, G.; Singh, S.; Feng, D.; Becker, J.W.; Eiermann, G.; He, H.; Lyons, K.; Patel, S.; Petrov, A.; Sinha-Roy, R.; Zhang, B.; Wu, J.; Zhang, X.; Doss, G.A.; Thornberry, N.A.; Weber, A.E. Rational design of a novel, potent, and orally bioavailable cyclohexylamine DPP-4 inhibitor by application of molecular modeling and X-ray crystallography of sitagliptin (2007), Bioorg. Med. Chem. Lett., 17, 3384-3387.
[Koo 2007] Koo, K.D.; Kim, M.J.; Kim, S.; Kim, K.H.; Hong, S.Y.; Hur, G.C.; Yim, H.J.; Kim, G.T.; Han, H.O.; Kwon, O.H.; Kwon, T.S.; Koh, J.S.; Lee, C.S. Synthesis, SAR, and X-ray structure of novel potent DPPIV inhibitors: oxadiazolyl ketones (2007), Bioorg. Med. Chem. Lett., 17, 4167-4172.
[Biftu 2007b] Biftu, T.; Feng, D.; Qian, X.; Liang, G.B.; Kieczykowski, G.; Eiermann, G.; He, H.; Leiting, B.; Lyons, K.; Petrov, A.; Sinha-Roy, R.; Zhang, B.; Scapin, G.; Patel, S.; Gao, Y.D.; Singh, S.; Wu, J.; Zhang, X.; Thornberry, N.A.; Weber, A.E. (3R)-4-[(3R)-3-Amino-4-(2,4,5-trifluorophenyl)butanoyl]-3-(2,2,2-trifluoroethyl)-1,4-diazepan-2-one, a selective dipeptidyl peptidase IV inhibitor for the treatment of type 2 diabetes (2007), Bioorg. Med. Chem. Lett., 17, 49-52.
[Beconi 2007] Beconi, M.G.; Reed, J.R.; Teffera, Y.; Xia, Y.Q.; Kochansky, C.J.; Liu, D.Q.; Xu, S.; Elmore, C.S.; Ciccotto, S.; Hora, D.F.; Stearns, R.A.; Vincent, S.H. Disposition of the dipeptidyl peptidase 4 inhibitor sitagliptin in rats and dogs (2007), Drug Metab. Dispos., 35, 525-532.
[Yasuda 2006] Yasuda, N.; Nagakura, T.; Inoue, T.; Yamazaki, K.; Katsutani, N.; Takenaka, O.; Clark, R.; Matsuura, F.; Emori, E.; Yoshikawa, S.; Kira, K.; Ikuta, H.; Okada, T.; Saeki, T.; Asano, O.; Tanaka, I. E3024, 3-but-2-ynyl-5-methyl-2-piperazin-1-yl-3,5-dihydro-4H-imidazo[4,5-d]pyridazin-4-one tosylate, is a novel, selective and competitive dipeptidyl peptidase-IV inhibitor (2006), Eur. J. Pharmacol., 548, 181-187.
[Madar 2006] Madar, D.J.; Kopecka, H.; Pireh, D.; Yong, H.; Pei, Z.; Li, X.; Wiedeman, P.E.; Djuric, S.W.; Von Geldern, T.W.; Fickes, M.G.; Bhagavatula, L.; McDermott, T.; Wittenberger, S.; Richards, S.J.; Longenecker, K.L.; Stewart, K.D.; Lubben, T.H.; Ballaron, S.J.; Stashko, M.A.; Long, M.A.; Wells, H.; Zinker, B.A. Discovery of (2-(4-((2-(2S,5R)-2-cyano-5-ethynyl-1-pyrrolidinyl)-2-oxoethyl)amino)-4-methyl-1-piperidinyl)-4-pyridinecarboxylic acid (ABT-279): a very potent, selective, effective, and well-tolerated inhibitor of dipeptidyl peptidase-IV, useful for the treatment of diabetes (2006), J. Med. Chem., 49, 6416-6420.
[Eckhardt 2007] Eckhardt, M.; Langkopf, E.; Mark, M.; Tadayyon, M.; Thomas, L.; Nar, H.; Pfrengle, W.; Guth, B.; Lotz, R.; Sieger, P.; Fuchs, H.; Himmelsbach, F. 8-(3-(R)-aminopiperidin-1-yl)-7-but-2-ynyl-3-methyl-1-(4-methyl-quinazolin-2-ylmethyl)-3,7-dihydropurine-2,6-dione (BI 1356), a highly potent, selective, long-acting, and orally bioavailable DPP-4 inhibitor for the treatment of type 2 diabetes (2007), J. Med. Chem., 50, 6450-6453.
[Matsuyama-Yokono 2008] Matsuyama-Yokono, A.; Tahara, A.; Nakano, R.; Someya, Y.; Nagase, I.; Hayakawa, M.; Shibasaki, M. ASP8497 is a novel selective and competitive dipeptidyl peptidase-IV inhibitor with antihyperglycemic activity (2008), Biochem. Pharmacol., 76, 98-107.
[Edgerton 2009] Edgerton, D.S.; Johnson, K.M.; Neal, D.W.; Scott, M.; Hobbs, C.H.; Zhang, X.; Duttaroy, A.; Cherrington, A.D. Inhibition of dipeptidyl peptidase-4 by vildagliptin during glucagon-like peptide 1 infusion increases liver glucose uptake in the conscious dog (2009), Diabetes, 58, 243-249.
[Lee 2008] Lee, B.; Shi, L.; Kassel, D.B.; Asakawa, T.; Takeuchi, K.; Christopher, R.J. Pharmacokinetic, pharmacodynamic, and efficacy profiles of alogliptin, a novel inhibitor of dipeptidyl peptidase-4, in rats, dogs, and monkeys (2008), Eur. J. Pharmacol., 589, 306-314.
[Someya 2008] Someya, Y.; Tahara, A.; Nakano, R.; Matsuyama-Yokono, A.; Nagase, I.; Fukunaga, Y.; Takasu, T.; Hayakawa, M.; Shibasaki, M. Pharmacological profile of ASP8497, a novel, selective, and competitive dipeptidyl peptidase-IV inhibitor, in vitro and in vivo (2008), Naunyn Schmiedebergs Arch. Pharmacol., 377, 209-217.
[Ge 2009] Ge, J.; Feng, Y.; Ji, H.; Zhang, H.; Zheng, F.; Wang, C.; Yin, Z.; Pan, X.; Tang, J. Inactivation of dipeptidyl peptidase IV attenuates the virulence of Streptococcus suis serotype 2 that causes streptococcal toxic shock syndrome (2009), Curr. Microbiol., 59, 248-255.